EC 3.4.24.75: lysostaphin (BRENDA) (part 2 of 2)
Reaction: Hydrolysis of the -Gly-/-Gly- bond in the pentaglycine inter-peptide link joining staphylococcal cell wall peptidoglycans

Bardelang, P.; Vankemmelbeke, M.; Zhang, Y.; Jarvis, H.; Antoniadou, E.; Rochette, S.; Thomas, N.R.; Penfold, C.N.; James, R. Design of a polypeptide fluorescence resonance energy transfer substrate that facilitates study of the antimicrobial protease lysostaphin (2009), Biochem. J., 418, 615-624.
Organisms: Staphylococcus simulans
Substrates and products: MV11 + H2O -> ? (developing a fluorescence resonance energy transfer substrate based on MV11)
Variants: D37A (no endopeptidase activity); H114A (no endopeptidase activity); H116A (no endopeptidase activity); H33A (no endopeptidase activity); H83A (no endopeptidase activity); T107A (reduced endopeptidase activity); Y81A (reduced endopeptidase activity)
Molecular weight: 16260 Da (ESI-TOF MS, endopeptidase domain (residues 1-140)); 28010 Da (ESI-TOF MS, residues 247-493)
Cloning: recominant expression of His-tagged lysostaphin by Escherichia coli BL21 (DE3) pEA3
Purification: zinc metal-chelate chromatography, cation-exchange chromatography
Names used: lysostaphin

Becker, S.C.; Foster-Frey, J.; Donovan, D.M. The phage K lytic enzyme LysK and lysostaphin act synergistically to kill MRSA (2008), FEMS Microbiol. Lett., 287, 185-191.
Organisms: Staphylococcus simulans
Specific activity: lysostaphin inhibits growth of methicillin-resistant Staphylococcus aureus USA300 at a concentration of 0.096 mg/ml. Growth inhibition of the two enzymes lysostaphin and LysK in combination is greater than either enzyme alone
Molecular weight: 26800 Da (246 amino acids, mature peptide, recombinant enzyme)
pH optimum: 6 (highest specific activity (turbidity reduction assay))
pH range: 6-9 (strong activity (turbidity reduction assay))
Stability: relatively unaffected by salt concentrations between 200 and 500 mM, LysK has a higher specific activity than lysostaphin at NaCl concentrations higher than 150 mM (turbidity reduction assay)
Names used: lysostaphin

Francius, G.; Domenech, O.; Mingeot-Leclercq, M.P.; Dufrene, Y.F. Direct observation of Staphylococcus aureus cell wall digestion by lysostaphin (2008), J. Bacteriol., 190, 7904-7909.
Organisms: Staphylococcus simulans
Specific activity: treatment of methicillin-susceptible Staphylococcus aureus strain ATCC 25923 with lysostaphin results in major structural changes in the form of cell swelling, splitting of the septum, creation of nanoscale perforations, decrease of the bacterial spring constant and cell wall stiffness (atomic force microscopy)
Names used: lysostaphin

Cohen, D.N.; Sham, Y.Y.; Haugstad, G.D.; Xiang, Y.; Rossmann, M.G.; Anderson, D.L.; Popham, D.L. Shared catalysis in virus entry and bacterial cell wall depolymerization (2009), J. Mol. Biol., 387, 607-618.
Organisms: Salasvirus phi29
Substrates and products: following pseudoinfection of sacculi with bacteriophage phi29 and gene protein 13 respectively: release of muropeptides (predominantly p7) into the supernatant, a modest decrease in the cross-linked muropeptide p21; gene product 13 does not cause cleavage of pentaglycine
Metals and ions: Zn2+ (general protein folding and Zn2+ binding are maintained in the D195C mutant but reduced in the D195A mutant)
Specific activity: gene product 13 is a protein at the tail tip of the Bacillus subtilis bacteriophage phi29 with D,D-endopeptidase functionality
Variants: D195A (mutant of gene product 13, reduced general protein folding and Zn2+ binding (circular dichroism and particle-induced X-ray emission spectroscopy)); D195C (mutant of gene product 13, general protein folding and Zn2+ binding are maintained (circular dichroism and particle-induced X-ray emission spectroscopy))
Subunits: heterodimer (C-terminal and N-terminal domain)
Molecular weight: 18400 Da (N-terminal domain of gene product 13, 159 amino acids, calculated mass); 22300 Da (C-terminal domain of gene product 13, 202 amino acids, calculated mass); 40900 Da (gp13 wild-type, 365 amino acids, calculated mass)
Crystal structure: Computational modeling of the gene product 13-muropeptide complex for analysing the orientation of the scissile bond
Names used: lysostaphin (analysis of Bacillus subtilis bacteriophage phi29 gene product 13's lysostaphin activity)

Placencia, F.X.; Kong, L.; Weisman, L.E. Treatment of methicillin-resistant Staphylococcus aureus in neonatal mice: lysostaphin versus vancomycin (2009), Pediatr. Res., 65, 420-424.
Organisms: Staphylococcus simulans
Specific activity: FVB albino dams infected with methicillin-resistant Staphylococcus aureus for analysis of lysostaphin impact on pharmacokinetics, minimum inhibitory concentration(0.008 microg/ml) and minimum bactericidal concentration (0.015 microg/ml)
Names used: lysostaphin

Kokai-Kun, J.F.; Chanturiya, T.; Mond, J.J. Lysostaphin eradicates established Staphylococcus aureus biofilms in jugular vein catheterized mice (2009), J. Antimicrob. Chemother., 64, 94-100.
Organisms: Staphylococcus simulans
Function: lysostaphin clears Staphylococcus aureus biofilms in vitro and also eradicates established Staphylococcus aureus biofilms on implanted jugular vein catheters in mice, overview
pH optimum: 7.4 (assay at)
Cloning: recombinant expression in Escherichia coli
Purification: recombinant lysostaphin from Escherichia coli to homogeneity
Application: medicine (lysostaphin is an effective treatment as well as prophylaxis for Staphylococcus aureus biofilms on indwelling catheters)

Desbois, A.P.; Lang, S.; Gemmell, C.G.; Coote, P.J. Surface disinfection properties of the combination of an antimicrobial peptide, ranalexin, with an endopeptidase, lysostaphin, against methicillin-resistant Staphylococcus aureus (MRSA) (2010), J. Appl. Microbiol., 108, 723-730.
Organisms: Staphylococcus simulans
Function: lysostaphin is effective, in combination with antibiotic ranalexin, against methicillin-resistant Staphylococcus aureus infections. The combination is significantly more effective than treatment with ranalexin or lysostaphin alone
pH optimum: 4 (assay at)
Temperature optimum: 37 °C (assay at)
Application: medicine (lysostaphin can be used potentially as a topical disinfectant or decolonizing agent against methicillin-resistant Staphylococcus aureus infection on on human skin prior to operations. The combination is significantly more effective than treatment with ranalexin or lysostaphin alone, overview)

Gargis, S.R.; Heath, H.E.; LeBlanc, P.A.; Dekker, L.; Simmonds, R.S.; Sloan, G.L. Inhibition of the activity of both domains of lysostaphin through peptidoglycan modification by the lysostaphin immunity protein (2010), Appl. Environ. Microbiol., 76, 6944-6946.
Organisms: Staphylococcus simulans
Protein: lss (P10547)
Natural substrates and products: resistance to lysostaphin is due to a FemABX-like immunity protein that inserts serines in place of some glycines in peptidoglycan cross bridges; Peptidoglycan + H2O -> Fragments of peptidoglycan
Application: medicine (lysostaphin has potential for use as an antistaphylococcal agent for treatment of infections caused by antibiotic-resistant strains of Staphylococcus aureus)

Schmelcher, M.; Powell, A.M.; Becker, S.C.; Camp, M.J.; Donovan, D.M. Chimeric phage lysins act synergistically with Lysostaphin to kill mastitis causing Staphylococcus aureus in murine mammary glands (2012), Appl. Environ. Microbiol., 78, 2297-22305.
Organisms: Staphylococcus simulans
Protein: lss (P10547)
Natural substrates and products: Peptidoglycan + H2O -> Fragments of peptidoglycan
Substrates and products: lysostaphin exhibits strong lytic activity against Staphylococcus aureus mastitis isolates
Function: physiological function (chimeric phage lysins act synergistically with lysostaphin to kill mastitis-causing Staphylococcus aureus in mouse mammary glands)
Cloning: expressed in Escherichia coli BL21(DE3) cells

Miao, J.; Pangule, R.C.; Paskaleva, E.E.; Hwang, E.E.; Kane, R.S.; Linhardt, R.J.; Dordick, J.S. Lysostaphin-functionalized cellulose fibers with antistaphylococcal activity for wound healing applications (2011), Biomaterials, 32, 9557-9567.
Organisms: Staphylococcus simulans
Protein: lss (P10547)
Natural substrates and products: Peptidoglycan + H2O -> Fragments of peptidoglycan (the enzyme is highly specific and effective against Staphylococcus aureus cleaving the pentaglycine cross-bridges in the peptidoglycan layer of staphylococcal cell walls)
Application: medicine (lysostaphin-functionalized cellulose fibers show activity against Staphylococcus aureus in an in vitro skin model (HaCaT keratinocyte) with low toxicity toward keratinocytes, suggesting good biocompatibility for these materials as antimicrobial matrices in wound healing applications)
Names used: Lst

Aguinaga, A.; Franc้s, M.; Del Pozo, J.; Alonso, M.; Serrera, A.; Lasa, I.; Leiva, J. Lysostaphin and clarithromycin: A promising combination for the eradication of Staphylococcus aureus biofilms (2011), Int. J. Antimicrob. Agents, 37, 585-587.
Organisms: Staphylococcus simulans
Protein: lss (P10547) (Staphylococcus simulans biovar staphylolyticus)
Application: medicine (lysostaphin can be used in combination with clarithromycin for the eradication of Staphylococcus aureus biofilms with a minimal biofilm eradication concentration reduction of 9 and 6fold dilutions on meticillin-resistant S. aureus and meticillin-susceptible S. aureus, respectively)

Bastos, M.; Coutinho, B.; Coelho, M. Lysostaphin: A staphylococcal bacteriolysin with potential clinical applications (2010), Pharmaceuticals, 3, 1139-1161.
Organisms: Staphylococcus simulans
Protein: lss (P10547) (Staphylococcus simulans biovar staphylolyticus)
Natural substrates and products: lysostaphin exhibits a high degree of antistaphylococcal bacteriolytic activity, being inactive against bacteria of all other genera. The cell-wall degrading activity of lysostaphin is primarily due to a glycylglycine endopeptidase activity. Staphylococcus simulans biovar staphylolyticus peptidoglycan is resistant to the hydrolytic activity of lysostaphin, since the cells produce a resistance factor that causes the incorporation of Ser residues into the third and fifth positions of the cell wall cross bridges; Peptidoglycan + H2O -> Fragments of peptidoglycan (cleaves Gly-Gly bonds in peptidoglycans)
Metals and ions: Zn2+ (contains zinc)
Subunits: monomer (1 * 27000, calculated from amino acid sequence)
Molecular weight: 27000 Da (1 * 27000, calculated from amino acid sequence)
pH optimum: 7.5
pI: 9.5 (calculated from amino acid sequence)
Stability: lysostaphin is relatively stable when conjugated with polyethylene glycol and it maintains its activity in human serum
Cloning: expressed in Escherichia coli
Application: medicine (lysostaphin is an antistaphylococcal agent. The enzyme is efficacious in the treatment of bovine mastitis caused by staphylococci)

Huang, C.; Hsu, J.; Chung, P.; ChengWINSTON, T.; Jiang, Y.; Ju, Y. Site-specific N-glycosylation of caprine lysostaphin restricts its bacteriolytic activity toward Staphylococcus aureus (2013), Anim. Biotechnol., 24, 129-147.
Organisms: Staphylococcus simulans
Protein: lss (P10547)
Post-translational modification: glycoprotein (Asn125 is the exact glycosylation site of lysostaphin expressed in CMEC-08-D cells. N-glycosylation at Asn125 of lysostaphin decreases lysostaphin bacteriolytic activity but does not affect its binding ability to Staphylococcus aureus)
Variants: N125Q (the mutant possesses staphylolytic activity); N232Q (the mutant lacks staphylolytic activity)
Cloning: expressed in CMEC-08-D cells
Names used: LYS

Lu, H.; Gu, M.; Huang, Q.; Huang, J.; Lu, W.; Lu, H.; Huang, Q. Hydrogen/deuterium exchange mass spectrometry and site-directed disulfide cross-linking suggest an important dynamic interface between the two lysostaphin domains (2013), Antimicrob. Agents Chemother., 57, 1872-1881.
Organisms: Staphylococcus simulans
Protein: lss (P10547)
Natural substrates and products: peptidoglycan + H2O -> (not stated)
Substrates and products: peptidoglycan + H2O -> (not stated)
Inhibitors (-): the bacteriolytic activity of the enzyme is reduced to about 60% in the presence of 150 mM NaCl which causes contractions of bacterial peptidoglycan substrate
Variants: D339C the mutant shows about 37% of wild type bacteriolytic activity; K332C the mutant shows about 82% of wild type bacteriolytic activity; K332C/T464C the mutant retains around 25% of the bacteriolytic activity of the wild type protein; K336C the mutant shows about 90% of wild type bacteriolytic activity; L258C the mutant shows about 35% of wild type bacteriolytic activity; N260C the mutant shows about 80% of wild type bacteriolytic activity; Q256C the mutant shows about 85% of wild type bacteriolytic activity; R470C the mutant shows about 50% of wild type bacteriolytic activity; T464C the mutant shows about 85% of wild type bacteriolytic activity; T477C the mutant shows wild type bacteriolytic activity; T482C the mutant shows wild type bacteriolytic activity; V487C the mutant shows wild type bacteriolytic activity
Cloning: expressed in Escherichia coli BL21(DE3) cells
Purification: Capto MMC column chromatography, and Sephadex G-50 gel filtration

Hertlein, T.; Sturm, V.; Lorenz, U.; Sumathy, K.; Jakob, P.; Ohlsen, K. Bioluminescence and 19F magnetic resonance imaging visualize the efficacy of lysostaphin alone and in combination with oxacillin against Staphylococcus aureus in murine thigh and catheter-associated infection models (2014), Antimicrob. Agents Chemother., 58, 1630-1638.
Organisms: Staphylococcus simulans
Protein: lss (P10547)
Natural substrates and products: peptidoglycan + H2O -> ?
Metals and ions: Zn2+ (zinc metalloprotease)
Cloning: expressed as mature lysostaphin free from preprolysostaphin and prolysostaphin in Escherichia coli
Application: medicine (lysostaphin exerts high levels of activity against antibiotic-resistant strains of Staphylococcus aureus)
Names used: r-lysostaphin

Chen, C.; Fan, H.; Huang, Y.; Peng, F.; Fan, H.; Yuan, S.; Tong, Y. Recombinant lysostaphin protects mice from methicillin-resistant Staphylococcus aureus pneumonia (2014), BioMed Res. Int., 2014, 2014.
Organisms: Staphylococcus simulans
Protein: lss (P10547)
Natural substrates and products: peptidoglycan + H2O -> ?
Subunits: x * 27000, SDS-PAGE
Molecular weight: 27000 Da (x * 27000, SDS-PAGE)
Cloning: expressed in Escherichia coli M15 cells
Purification: SP Sepharose column chromatography and Toyopearl PPG-600M column chromatography
Application: medicine (lysostaphin is a therapeutic agent for methicillin-resistant Staphylococcus aureus pneumonia)
Names used: r-Lys

Sabala, I.; Jonsson, I.; Tarkowski, A.; Bochtler, M. Anti-staphylococcal activities of lysostaphin and LytM catalytic domain (2012), BMC Microbiol., 12, 97.
Organisms: Staphylococcus simulans
Protein: lss (P10547) (biovar Staphylococcus simulans staphylolyticus)
Natural substrates and products: peptidoglycan + H2O -> ? (the enzyme cleaves pentaglycine crossbridges of Staphylococcus aureus peptidoglycan)
Metals and ions: Zn2+ (contains zinc)
pH range: 6-9 (lysostaphin is marginally effective at pH 6.0 (50 mM phosphate buffer), but becomes much more active at pH 7.0. A further pH increase to the range between 7.0 and 9.0 (50 mM Tris-HCl) has little effect on the activity of lysostaphin)
Stability: lysostaphin degrades Staphylococcus aureus cell walls inefficiently in low conductivity buffers (10-50 mS/cm)
Names used: Lss

Sabala, I.; Jagielska, E.; Bardelang, P.; Czapinska, H.; Dahms, S.; Sharpe, J.; James, R.; Than, M.; Thomas, N.; Bochtler, M. Crystal structure of the antimicrobial peptidase lysostaphin from Staphylococcus simulans (2014), FEBS J., 281, 4112-4122.
Organisms: Staphylococcus simulans
Protein: lss (P10547)
Metals and ions: Zn2+ (contains one zinc ion)
Crystal structure: sitting drop vapor diffusion method, using 0.1 M MES/NaOH pH 6.5 and 1.6 M magnesium sulfate, 2 mM tetraglycine phosphinic acid, or 0.1 M Tris (base), bicine pH 8.5, 0.1 M amino acids [L-Na-glutamate, L-alanine (racemic), glycine, L-lysine (racemic), L-serine (racemic)], 30% (v/v) PEG 8000, or 0.05 M potassium dihydrogen phosphate and 20% (w/v) PEG 8000
Cloning: expressed in Escherichia coli BL21(DE3) cells

Kumar, A.; Khan, I.; Sharma, P.; Sumathy, K.; Ella, K. Evaluation of activity of recombinant lysostaphin against isolates of meticillin-resistant Staphylococcus aureus from Indian hospitals (2014), J. Med. Microbiol., 63, 763-766.
Organisms: Staphylococcus simulans
Metals and ions: Zn2+ (zinc metalloproteinase)
Function: physiological function (the enzyme eradicates meticillin-resistant Staphylococcus aureus biofilm)
Subunits: x * 27000
Molecular weight: 27000 Da (x * 27000)
Cloning: expressed in Escherichia coli BL21 cells
Names used: BSYX-L210 (recombinant lysostaphin obtained from Lactococcus lactis); r-lysostaphin (recombinant enzyme)

Filatova, L.Y.; Donovan, D.M.; Ishnazarova, N.T.; Foster-Frey, J.A.; Becker, S.C.; Pugachev, V.G.; Balabushevich, N.G.; Dmitrieva, N.F.; Klyachko, N.L. A chimeric LysK-lysostaphin fusion enzyme lysing Staphylococcus aureus cells a study of both kinetics of inactivation and specifics of interaction with anionic polymers (2016), Appl. Biochem. Biotechnol., 180, 544-557 .
Organisms: Staphylococcus simulans
Substrates and products: Staphylococcus aureus cell wall + H2O -> (not stated)

Wu, X.; Kwon, S.J.; Kim, D.; Zha, J.; Mora-Pale, M.; Dordick, J.S. Unprotonated short-chain alkylamines inhibit staphylolytic activity of lysostaphin in a wall teichoic acid-dependent manner (2018), Appl. Environ. Microbiol., 84, e00693-18 .
Organisms: Staphylococcus simulans
Protein: biovar staphylolyticus
Natural substrates and products: Staphylococcus aureus cell wall + H2O -> ? (Staphylococcus aureus ATCC 6538 or ATCC 33807 cells)
Inhibitors (-): diethanolamine; ethanolamine (inhibits enzyme binding to the cell surface, leading to low enzyme activity, despite retention of its secondary structure. At pH 10.5 (but not at pH 7.5), methanolamine strongly deactivates the enzyme in a concentration-dependent manner); ethylenediamine; triethanolamine
Cloning: expressed in Escherichia coli BL21 Star (DE3) cells
Purification: Ni-NTA agarose resin column chromatography
Names used: Lst

Boksha, I.S.; Lavrova, N.V.; Grishin, A.V.; Demidenko, A.V.; Lyashchuk, A.M.; Galushkina, Z.M.; Ovchinnikov, R.S.; Umyarov, A.M.; Avetisian, L.R.; Chernukha, M.I.u.; Shaginian, I.A.; Lunin, V.G.; Karyagina, A.S. Staphylococcus simulans recombinant lysostaphin production, purification, and determination of antistaphylococcal activity (2016), Biochemistry, 81, 502-510 .
Organisms: Staphylococcus simulans
Natural substrates and products: peptidoglycan + H2O -> fragments of peptidogylcan (peptidoglycans from cell walls of Staphylococcus aureus and Staphylococcus haemolyticus)
Function: physiological function (the enzyme lyses staphylococcus cell walls by cleaving pentaglycine cross_bridges in their peptidoglycan)
Subunits: x * 27500, SDS-PAGE; x * 27517, calculated from amino acid sequence
Temperature optimum: 50 °C
Cloning: expressed in Escherichia coli BL21 cells
Purification: ammonium sulfate precipitation and Unosphere S column chromatography

Kulikov, S.; Subakaeva, E.; Zelenikhin, P.; Tyurin, Y.; Ilinskaya, O. Depolymerized chitosan enhances the lysis of Staphylococcus aureus cells by lysostaphin (2018), BioNanoSci., 8, 1-4 .
Organisms: Staphylococcus simulans bv. staphylolyticus
Natural substrates and products: Staphylococcus aureus cell + H2O -> ? (the enzyme has a specific lytic action against Staphylococcus aureus)
Metals and ions: Zn2+ (zinc metalloenzyme)
Activators (+): low molecular weight chitosan (low molecular weight chitosan is able to enhance the action of lysostaphin against staphylococcal cells more efficiently than high molecular weight chitosan)

Tossavainen, H.; Raulinaitis, V.; Kauppinen, L.; Pentikaeinen, U.; Maaheimo, H.; Permi, P. Structural and functional insights into lysostaphin-substrate interaction (2018), Front. Mol. Biosci., 5, 60 .
Organisms: Staphylococcus simulans
Protein: lss (P10547)
Natural substrates and products: Staphylococcus aureus cell wall + H2O -> ? (the enzyme shows selectivity toward pentaglycine bridges in Staphylococcus aureus cell wall)
Metals and ions: Co2+ (suitable cofactor); Cu2+ (suitable cofactor); Mn2+ (weak cofactor); Zn2+ (contains zinc)
Inhibitors (-): Zn2+ (partial inhibition of enzyme activity is observed in the excess of zinc)
Cloning: expressed in Escherichia coli BL21(DE3) cells
Purification: glutathione Sepharose 4 column chromatography and Superdex 75 gel filtration

Sadoogh Abbasian, S.; Soufian, S.; Ghaznavi-Rad, E.; Abtahi, H. High level activity of recombinant lysostaphin after computer simulation and additive-based refolding (2019), Int. J. Pept. Res. Ther., 25, 1241-1249 .
Organisms: Staphylococcus simulans
Substrates and products: methicillin-resistant Staphylococcus aureus cells + H2O -> (not stated)
Subunits: x * 27000, recombiannt enzyme, SDS-PAGE; x * 42000, pET32a-tagged enzyme, SDS-PAGE
Cloning: expressed in Escherichia coli BL21 (DE3) pLysS cells
Purification: Ni-NTA column chromatography
Renaturation: a buffer containing proline 0.15 M and glucose 0.2 M causes the best enzyme refolding

Narasimhaswamy, N.; Bairy, I.; Shenoy, G.; Bairy, L. In vitro activity of recombinant lysostaphin in combination with linezolid, vancomycin and oxacillin against methicillin-resistant Staphylococcus aureus (2017), Iran. J. Microbiol., 9, 208-212 .
Organisms: Staphylococcus simulans
Substrates and products: methicillin-resistant Staphylococcus aureus cells + H2O -> ? (the enzyme causes rapid lysis of Staphylococcus aureus cells)
Application: medicine (the enzyme can be used in life-threatening infections, such as endocarditis to increase the early in vivo activity of the antibiotics, and to prevent the emergence of linezolid resistant mutants)

Ceotto-Vigoder, H.; Marques, S.L.; Santos, I.N.; Alves, M.D.; Barrias, E.S.; Potter, A.; Alviano, D.S.; Bastos, M.C. Nisin and lysostaphin activity against preformed biofilm of Staphylococcus aureus involved in bovine mastitis (2016), J. Appl. Microbiol., 121, 101-114 .
Organisms: Staphylococcus simulans
Natural substrates and products: Staphylococcus aureus cells + H2O -> ?
Application: medicine (the enzyme is used against established staphylococcal biofilms as an alternative to bovine mastitis control)

Blazanovic, K.; Zhao, H.; Choi, Y.; Li, W.; Salvat, R.S.; Osipovitch, D.C.; Fields, J.; Moise, L.; Berwin, B.L.; Fiering, S.N.; Bailey-Kellogg, C.; Griswold, K.E. Structure-based redesign of lysostaphin yields potent antistaphylococcal enzymes that evade immune cell surveillance (2015), Mol. Ther. Methods Clin. Dev., 2, 15021 .
Organisms: Staphylococcus simulans
Natural substrates and products: Staphylococcus aureus cell + H2O -> ?
Thermal stability: 59 °C (melting temperature)
Cloning: expressed in Pichia pastoris strain GS115
Purification: SP-Sepharose column chromatography
Names used: Lst

Grishin, A.V.; Lavrova, N.V.; Lyashchuk, A.M.; Strukova, N.V.; Generalova, M.S.; Ryazanova, A.V.; Shestak, N.V.; Boksha, I.S.; Polyakov, N.B.; Galushkina, Z.M.; Soboleva, L.A.; Vetchinin, S.S.; Pavlov, V.M.; Karyagina, A.S.; Lunin, V.G. The influence of dimerization on the pharmacokinetics and activity of an antibacterial enzyme lysostaphin (2019), Molecules, 24, 1879 .
Organisms: Staphylococcus simulans
Protein: lss (P10547)
Natural substrates and products: Staphylococcus aureus cells + H2O -> fragments of elastin (Staphylococcus aureus ATCC 29213)
Substrates and products: pentaglycine + H2O -> ? (pentaglycine peptide sc-471644A)
Subunits: x * 29000, SDS-PAGE; x * 45000, lysostaphin fused it with an anti-parallel alpha-helical dimerization domain, SDS-PAGE
Stability: lysostaphin fused it with an anti-parallel alpha-helical dimerization domain has a more favorable pharmacokinetic profile with increased terminal half-life compared to monomeric lysostaphin. However, the staphylolytic activity of dimerized lysostaphin is decreased.
Cloning: expressed in Escherichia coli M15 cells
Purification: WorkBeads 40S cation exchange column chromatography

Jun, S.; Cho, S.; Park, Y. Functionalization of lysostaphin on gold and silver nanoparticles and their in vitro antibacterial activities against methicillin-resistant Staphylococcus aureus (2015), Nanosci. Nanotechnol. Lett., 7, 433-440 .
Organisms: Staphylococcus simulans
Natural substrates and products: methicillin-resistant Staphylococcus aureus cell wall + H2O -> ?
Application: medicine (enzyme-functionalized gold and silver nanoparticles are an antibacterial platform for combating methicillin-resistant Staphylococcus aureus bacterial infections)
Names used: Lst

Duman, Z.E.; Uenlue, A.; Cakar, M.M.; Uenal, H.; Binay, B. Enhanced production of recombinant Staphylococcus simulans lysostaphin using medium engineering (2019), Prep. Biochem. Biotechnol., 49, 521-528 .
Organisms: Staphylococcus simulans, Staphylococcus simulans NRRLB-2628
Protein: lss (P10547) (biovar staphylolyticus) [Staphylococcus simulans, Staphylococcus simulans NRRLB-2628]
Natural substrates and products: the enzyme hydrolyzes the glycylglycine bonds of polyglycine interpeptide bridges on the cell walls of Staphylococcus aureus, Staphylococcus epidermidis and Staphylococcus carnosus [Staphylococcus simulans, Staphylococcus simulans NRRLB-2628]; Staphylococcus aureus ATCC 29213 cells + H2O -> ? [Staphylococcus simulans, Staphylococcus simulans NRRLB-2628]
Storage: -80°C, recombinant enzyme in 100 mM Tris-HCl pH 7.4, 30 and 40 days, the enzyme loses approximately 25% and 40% of its activity, respectively [Staphylococcus simulans]; 4°C and 25°C, recombinant enzyme in 100 mM Tris-HCl pH 7.4, 15 days, the enzyme loses approximately half of its activity [Staphylococcus simulans]
Cloning: expressed in Escherichia coli Top10 cells [Staphylococcus simulans]
Purification: TAGZyme purification system [Staphylococcus simulans]

Chandra Ojha, S.; Imtong, C.; Meetum, K.; Sakdee, S.; Katzenmeier, G.; Angsuthanasombat, C. Purification and characterization of the antibacterial peptidase lysostaphin from Staphylococcus simulans Adverse influence of Zn2+ on bacteriolytic activity (2018), Protein Expr. Purif., 151, 106-112 .
Organisms: Staphylococcus simulans
Protein: lss (P10547)
Natural substrates and products: methicillin-resistant Staphylococcus aureus cell wall + H2O -> ?; Staphylococcus aureus cell wall + H2O -> ?
Metals and ions: Zn2+ (dependent on)
Inhibitors (-): 1,10-phenanthroline
Subunits: x * 28000, His6-tagged recombinant mature enzyme, SDS-PAGE; x * 53000, His6-tagged recombinant preproenzyme, calculated from amino acid sequence
Cloning: expressed in Escherichia coli BL21 (DE3)pLysS cells
Purification: immobilized-Ni2+ affinity column chromatography and Superdex S200 gel filtration
Names used: Lss

Johnson, C.T.; Sok, M.C.P.; Martin, K.E.; Kalelkar, P.P.; Caplin, J.D.; Botchwey, E.A.; Garcia, A.J. Lysostaphin and BMP-2 co-delivery reduces S. aureus infection and regenerates critical-sized segmental bone defects (2019), Sci. Adv., 5, eaaw1228 .
Organisms: Staphylococcus simulans
Natural substrates and products: Staphylococcus aureus strain UAMS-1 cell wall + H2O -> ?; Staphylococcus aureus strain Xen29 cell wall + H2O -> ?
Function: physiological function (lysostaphin is an anti-staphylococcal enzyme resulting in bacterial lysis and biofilm reduction)
Application: medicine (a bone morphogenetic protein 2-loaded lysostaphin-delivering hydrogel simultaneously prevents Staphylococcus aureus infection and repairs nonhealing segmental bone defects in the murine radius)

Raulinaitis, V.; Tossavainen, H.; Aitio, O.; Juuti, J.T.; Hiramatsu, K.; Kontinen, V.; Permi, P. Identification and structural characterization of LytU, a unique peptidoglycan endopeptidase from the lysostaphin family (2017), Sci. Rep., 7, 6020 .
Organisms: Staphylococcus aureus, Staphylococcus aureus NCTC 8325
Natural substrates and products: pentaglycine + H2O -> diglycine + triglycine [Staphylococcus aureus, Staphylococcus aureus NCTC 8325]; Staphylococcus aureus cell wall + H2O -> ? [Staphylococcus aureus, Staphylococcus aureus NCTC 8325]
Metals and ions: Zn2+ (dependent on) [Staphylococcus aureus]
Inhibitors (-): Zn2+ (binding of a second zinc ion effectively inhibits the enzyme) [Staphylococcus aureus]
Localisation: plasma membrane [Staphylococcus aureus]
Cloning: expressed in Escherichia coli BL21(DE3) cells [Staphylococcus aureus]
Application: medicine (the enzyme is a potential antimicrobial agent for Staphylococcus aureus infections) [Staphylococcus aureus]
Names used: LytU [Staphylococcus aureus]; peptidoglycan endopeptidase [Staphylococcus aureus]; sa0205 [Staphylococcus aureus]

Mitkowski, P.; Jagielska, E.; Nowak, E.; Bujnicki, J.M.; Stefaniak, F.; Niedzialek, D.; Bochtler, M.; Sabala, I. Structural bases of peptidoglycan recognition by lysostaphin SH3b domain (2019), Sci. Rep., 9, 5965 .
Organisms: Staphylococcus simulans
Protein: lss (P10547)
Substrates and products: Staphylococcus aureus mutant strain femAB cell wall + H2O -> ?; Staphylococcus aureus strain TF5311 cell wall + H2O -> ?
Variants: N405A (the mutation does not affect lytic activity of the mature enzyme); N405A/Y472A (the mutations do not affect lytic activity of the mature enzyme); Y472A (the mutation does not affect lytic activity of the mature enzyme)
Crystal structure: lysostaphin SH3b domain in complex with a pentaglycine peptide, hanging drop vapor diffusion method
Cloning: expressed in Escherichia coli BL21(DE3) cells
Purification: HiTrap column chromatography and Superdex 75gel filtration
Names used: SH3b (cell wall binding domain)